Pathway figure: Arabidopsis thaliana–Fusarium oxysporum strain 5176 pathosystem: an overview
Paper: The Arabidopsis thaliana–Fusarium oxysporum strain 5176 pathosystem: an overview. Liu Wang, et al. J Exp Bot. 2022 Oct 18;73(18):6052-6067. PMC9578349, F2
Candidate Homo sapiens genes, from OCR of the figure and alias matching: BAK1, FER, SIX1, SIX4, PIK3C2A, STRADA

Caption: Intracellular pathways involved in the plant’s defense response to Fo5176 infection. The Fo5176 hyphae are sensed in the apoplast by plasma membrane-localized receptors. CERK1/LYK5 bind to the fungal cell wall polysaccharide chitin, a MIK2/BAK1 receptor complex binds Fo5176-derived FoSCOOP12 peptides, while FER (with an unknown co-receptor) binds FoRALF peptides. An unknown cell wall integrity sensor (CWIS) senses the damage caused by Fo5176. Downstream, CERK1/LYK5, MIK2/BAK1, and FER may activate calcium channels and the MAP kinase cascade via phosphorelays from their kinase domains. MAP kinase cascade activation leads to defense gene activation in the nucleus. Calcium (Ca2+) influx via the activated calcium channels activates CPKs, which in turn activate RBOHD and defense gene expression. RBOHD releases ROS into the apoplast, which amplifies the Ca2+ influx and is toxic to Fo5176. The CWISs activate AHA proton (H+) pumps via phosphorylation (P) to acidify the apoplast in defense against Fo5176. FoRALF signaling via FER could antagonize this pathway by deactivating the AHAs, leading to alkalization of the apoplast. Defense genes activated in the nucleus include hormone (JA/ET/SA) biosynthesis genes, which activate these hormone pathways, in turn activating more defense genes, such as PDF1.2 or PR1, as well as systemic acquired resistance via SA. Expression of CalS3 leads to callose deposition at the plasmodesmata and blockage of cell to cell movement of the pathogen. Fo5176 releases Avr effectors (Six, Foa) into the cell, which counteract these defense responses and dampen the plant’s immune response.
